Prt6 (MGI:MGI:97781)
Organism: Mus musculus
Type: Gene Ontology causal activity model

Annotated activities:
- Prt6 has peptidase activity [direct assay: PMID 3300637]